Possible Homo sapiens genes, matched automatically to the figure's text: NAMPT, IGF1, MTOR

Caption: Involvement of sirtuins in lifespan/healthspan elongation pathways. Sirtuins modulate multiple pathways involved in mediating positive effects of some anti-ageing interventions, such as calorie/diet restriction (CR/DR) or exercise. Such effect can also be mimicked by sirtuin activating compounds (STACs). Prolonged activation of IGF1 pathway, involving PI3K-AKT, leads to phosphorylation and inhibition of FOXO and to inhibition of SIRT1 activity resulting in increased level of acetylated p53. Acetylation stabilizes p53, increases its activity and leads to premature cell senescence. Sirtuins contribute to life extension in animals with overactivated insulin/IGF1 signaling by increasing FOXO activity. Furthermore, sirtuins activate LKB1/AMPK pathway by deacetylating LKB1. AMPK downregulates mTOR/S6K activity preventing onset of senescence in cell cycle arrested cells. Moreover, AMPK can increase NAMPT activity, the enzyme indispensable in a salvage pathway, leading to NAD+ upregulation, which promotes sirtuin activity. Arrows indicate positive regulation. Lines with T-shaped ending indicate inhibition. Targets of lifespan/healthspan strategies are in light color boxes. Light color boxes with frame—pathways to be inhibited, without frame—beneficial activities. (Color figure online)
Paper: Sirtuins, a promising target in slowing down the ageing process. Wioleta Grabowska, et al. Biogerontology. 2017;18(4):447-476. PMC5514220, F2
Pathway figure: Involvement of sirtuins in lifespan/healthspan elongation pathways
